# limulus clotting factor C
KEGG ortholog K22079
EC: 3.4.21.84

[Functional classification]
* KEGG Orthology (KO) > Brite Hierarchies > Protein families: metabolism > Peptidases and inhibitors
* Enzymes > 3. Hydrolases > 3.4  Acting on peptide bonds (peptidases) > 3.4.21  Serine endopeptidases > 3.4.21.84  limulus clotting factor _overbar_C_
* Peptidases and inhibitors > Serine peptidases > Family S1: chymotrypsin family

[References]
* Muta T et al. Limulus factor C. An endotoxin-sensitive serine protease zymogen with a mosaic structure of complement-like, epidermal growth factor-like, and lectin-like domains. J Biol Chem 266:6554-61 (1991) PMID:2007602
